RFK: innate immunity interactions
Curated in InnateDB. Organism: Homo sapiens.

- RFK interacts with POLR2F (transcriptional regulation; RFK dna). chromatin immunoprecipitation assay, lymphocyte, Burkitt lymphoma cell line, PMID 23994473